Pathway: L-isoleucine biosynthesis
Organism: Streptococcus sanguinis (strain SK36)

Class: Amino-acid biosynthesis

Sub-pathway: L-isoleucine from 2-oxobutanoate
Step 2 of 4: Ketol-acid reductoisomerase (NADP(+)), gene ilvC (SSA_1968), UniProt A3CQ86, EC 1.1.1.86
  (2R)-2,3-dihydroxy-3-methylbutanoate + NADP(+) = (2S)-2-acetolactate + NADPH + H(+) [RHEA:22068]
  (2R,3R)-2,3-dihydroxy-3-methylpentanoate + NADP(+) = (S)-2-ethyl-2-hydroxy-3-oxobutanoate + NADPH + H(+) [RHEA:13493]
  Cofactors: Mg(2+)
  Function: Involved in the biosynthesis of branched-chain amino acids (BCAA). Catalyzes an alkyl-migration followed by a ketol-acid reduction of (S)-2-acetolactate (S2AL) to yield (R)-2,3-dihydroxy-isovalerate. In the isomerase reaction, S2AL is rearranged via a Mg-dependent methyl migration to produce 3-hydroxy-3-methyl-2-ketobutyrate (HMKB). In the reductase reaction, this 2-ketoacid undergoes a metal-dependent reduction by NADPH to yield (R)-2,3-dihydroxy-isovalerate.
  Evidence for the pathway: by sequence model
Step 3 of 4: Dihydroxy-acid dehydratase, gene ilvD (SSA_2286), UniProt A3CR42, EC 4.2.1.9
  (2R)-2,3-dihydroxy-3-methylbutanoate => 3-methyl-2-oxobutanoate + H2O [RHEA:24809]
  (2R,3R)-2,3-dihydroxy-3-methylpentanoate => (S)-3-methyl-2-oxopentanoate + H2O [RHEA:27694]
  Cofactors: [2Fe-2S] cluster, Mg(2+)
  Function: Functions in the biosynthesis of branched-chain amino acids. Catalyzes the dehydration of (2R,3R)-2,3-dihydroxy-3-methylpentanoate (2,3-dihydroxy-3-methylvalerate) into 2-oxo-3-methylpentanoate (2-oxo-3-methylvalerate) and of (2R)-2,3-dihydroxy-3-methylbutanoate (2,3-dihydroxyisovalerate) into 2-oxo-3-methylbutanoate (2-oxoisovalerate), the penultimate precursor to L-isoleucine and L-valine, respectively.
  Evidence for the pathway: by sequence model
